ptprub (ZFIN:ZDB-GENE-030131-7036)
GO-CAM causal activity model. Organism: Danio rerio.

Annotated activities:
- ptprub acts causally upstream of or within cell surface receptor protein tyrosine phosphatase signaling pathway [PMID 15226256]
- ptprub acts causally upstream of or within somite specification [PMID 15226256]
- ptprub has transmembrane receptor protein tyrosine phosphatase activity [PMID 15226256]
Other statements:
- ptprub (located in membrane) [PMID 15226256]